REPS2: pathway-derived functional interactions
Reactome functional interaction network. Organism: Homo sapiens.

REPS2 is functionally linked, without direction, to [same complex, shared input] AAK1, ACTR2, ACTR3, AMPH, AP2A1, AP2A2, AP2B1, AP2M1, AP2S1, ARPC1A, ARPC2, ARPC3, ARPC4, ARPC5, BIN1, CLTA, CLTB, CLTC, CLTCL1, CTTN, DNAJC6, DNM2, EPN1, EPN2, EPS15, FCHO1, FCHO2, FNBP1, FNBP1L, GAK, GAPVD1, HIP1, HIP1R, HSPA8, ITSN1, NECAP1, OCRL, PACSIN2, PIK3C2A, RAB5A, REPS1, SGIP1, SH3GL2, SNX9, SYNJ1, SYNJ2, TRIP10, WASL.
REPS2 is functionally linked, without direction, to [same complex] AREG, BTC, CBL, EGF, EGFR, EPGN, EREG, GRB2, HBEGF, RPS27A, TGFA, UBA52, UBB, UBC.